Organism: Homo sapiens
Source: CollecTRI
Content: signed transcription factor to target gene interactions collected from curated and text-mined resources

Activated targets (6):
- GDF5 (growth differentiation factor 5): ExTRI, NTNU curated; PMID 23356643
- TANK (TRAF family member associated NFKB activator): ExTRI, NTNU curated; PMID 23201825
- SETMAR (SET and mariner transposase domain methyltransferase): GOA; PMID 21124928
- SPAST (spastin): ExTRI, NTNU curated, SIGNOR, TRRUST; PMID 22574173
- HILPDA (hypoxia inducible lipid droplet associated): GOA; PMID 21124928
- DBN1 (drebrin 1): GOA; PMID 21124928

Repressed targets (1):
- PLAGL1 (PLAG1 like zinc finger 1): GEREDB; PMID 19808959

Targets with no sign in the literature, counted as activated by default (5):
- TUBB3 (tubulin beta 3 class III): ExTRI, GEREDB, NTNU curated, TRRUST; PMID 21124928
- BDNF (brain derived neurotrophic factor): ExTRI, NTNU curated; PMID 22331573
- TEAD2 (TEA domain transcription factor 2): NTNU curated; PMID 21124928
- WNT4 (Wnt family member 4): ExTRI, NTNU curated; PMID 22465478
- PAX5 (paired box 5): ExTRI, NTNU curated; PMID 23321250

Transcription factor: SOX11 (SRY-box transcription factor 11)
